Type: synthetic organic

Targets:
- CCK1 receptor [Cckar] (antagonist; pKi 6.8; rat; PMID 7910212)
- CCK2 receptor [CCKBR] (antagonist, selective; pIC50 9.2; human; PMID 11738246)

Ligand: YM-022